Reaction: H+ + NADPH + O2 + Coniferaldehyde <-> H2O + NADP+ + 5-Hydroxyconiferaldehyde (SABIO-RK)